benzyloxycarbonylvalyl-alanyl-aspartyl fluoromethyl ketone (part 1 of 2)
Homo sapiens, Comparative Toxicogenomics Database, MeSH C096713

Interactions in context:
- benzyloxycarbonylvalyl-alanyl-aspartyl fluoromethyl ketone inhibits the reaction [[TNF protein co-treated with SM 164] results in increased cleavage of BID protein] (PMID 34523043)
- benzyloxycarbonylvalyl-alanyl-aspartyl fluoromethyl ketone inhibits the reaction [bufotalin results in increased activity of CASP12 protein] (PMID 25068992)
- benzyloxycarbonylvalyl-alanyl-aspartyl fluoromethyl ketone inhibits the reaction [(1R,3S,3aR,8bS)-3a-(4-Bromophenyl)-6,8-dimethoxy-3-phenyl-2,3,3a,8b-tetrahydro-1H-cyclopenta(b)benzofuran-1,8b-diol results in increased cleavage of CASP3 protein] (PMID 24607276)
- benzyloxycarbonylvalyl-alanyl-aspartyl fluoromethyl ketone inhibits the reaction [3,5-bis(2-fluorobenzylidene)piperidin-4-one results in increased cleavage of CASP3 protein] (PMID 17684018)
- benzyloxycarbonylvalyl-alanyl-aspartyl fluoromethyl ketone inhibits the reaction [Artesunate results in increased cleavage of CASP3 protein] (PMID 33002460)
- benzyloxycarbonylvalyl-alanyl-aspartyl fluoromethyl ketone inhibits the reaction [bisphenol A results in increased activity of CASP3 protein] (PMID 33039870)
- benzyloxycarbonylvalyl-alanyl-aspartyl fluoromethyl ketone inhibits the reaction [Cadmium results in increased expression of and results in increased activity of CASP3 protein] (PMID 29993192)
- benzyloxycarbonylvalyl-alanyl-aspartyl fluoromethyl ketone inhibits the reaction [Camptothecin results in increased cleavage of CASP3 protein] (PMID 25412314)
- benzyloxycarbonylvalyl-alanyl-aspartyl fluoromethyl ketone inhibits the reaction [deoxynivalenol results in decreased expression of and results in increased cleavage of CASP3 protein] (PMID 35925383)
- benzyloxycarbonylvalyl-alanyl-aspartyl fluoromethyl ketone inhibits the reaction [dihydromyricetin results in increased cleavage of CASP3 protein] (PMID 36807944)
- benzyloxycarbonylvalyl-alanyl-aspartyl fluoromethyl ketone inhibits the reaction [Hydroxychloroquine results in increased cleavage of CASP3 protein] (PMID 12813466)
- benzyloxycarbonylvalyl-alanyl-aspartyl fluoromethyl ketone inhibits the reaction [luteolin-7-glucoside results in increased cleavage of CASP3 protein] (PMID 34165247)
- benzyloxycarbonylvalyl-alanyl-aspartyl fluoromethyl ketone inhibits the reaction [morusin results in increased cleavage of CASP3 protein] (PMID 33035517)
- benzyloxycarbonylvalyl-alanyl-aspartyl fluoromethyl ketone inhibits the reaction [N-(oxo-5,6-dihydrophenanthridin-2-yl)-N,N-dimethylacetamide hydrochloride results in increased cleavage of CASP3 protein] (PMID 24897387)
- benzyloxycarbonylvalyl-alanyl-aspartyl fluoromethyl ketone inhibits the reaction [PI-3065 results in increased cleavage of CASP3 protein] (PMID 36623716)
- benzyloxycarbonylvalyl-alanyl-aspartyl fluoromethyl ketone inhibits the reaction [picrasidine I results in increased expression of CASP3 protein modified form] (PMID 34894061)
- benzyloxycarbonylvalyl-alanyl-aspartyl fluoromethyl ketone inhibits the reaction [semilicoisoflavone B results in increased cleavage of CASP3 protein] (PMID 36901935)
- benzyloxycarbonylvalyl-alanyl-aspartyl fluoromethyl ketone inhibits the reaction [stephanthraniline A results in increased cleavage of CASP3 protein] (PMID 31378763)
- benzyloxycarbonylvalyl-alanyl-aspartyl fluoromethyl ketone inhibits the reaction [[TNF protein co-treated with SM 164] results in increased cleavage of CASP3 protein] (PMID 34523043)
- benzyloxycarbonylvalyl-alanyl-aspartyl fluoromethyl ketone inhibits the reaction [3,5-bis(2-fluorobenzylidene)piperidin-4-one results in increased cleavage of CASP7 protein] (PMID 17684018)
- benzyloxycarbonylvalyl-alanyl-aspartyl fluoromethyl ketone inhibits the reaction [perifosine results in increased expression of CASP8 protein modified form] (PMID 32587277)
- benzyloxycarbonylvalyl-alanyl-aspartyl fluoromethyl ketone inhibits the reaction [picrasidine I results in increased expression of CASP8 protein modified form] (PMID 34894061)
- benzyloxycarbonylvalyl-alanyl-aspartyl fluoromethyl ketone inhibits the reaction [(1-pentyl-1H-indol-3-yl)(2,2,3,3-tetramethylcyclopropyl)methanone results in increased activity of CASP9 protein] (PMID 31730886)
- benzyloxycarbonylvalyl-alanyl-aspartyl fluoromethyl ketone inhibits the reaction [morusin results in increased cleavage of CASP9 protein] (PMID 33035517)
- benzyloxycarbonylvalyl-alanyl-aspartyl fluoromethyl ketone inhibits the reaction [picrasidine I results in increased expression of CASP9 protein modified form] (PMID 34894061)
- benzyloxycarbonylvalyl-alanyl-aspartyl fluoromethyl ketone inhibits the reaction [[TNF protein co-treated with SM 164] results in increased cleavage of CASP9 protein] (PMID 34523043)
- benzyloxycarbonylvalyl-alanyl-aspartyl fluoromethyl ketone promotes the reaction [nickel chloride results in increased expression of CCL2 mRNA] (PMID 38104653)
- benzyloxycarbonylvalyl-alanyl-aspartyl fluoromethyl ketone promotes the reaction [Hydrogen Peroxide results in increased expression of CXCL8 protein] (PMID 38104653)
- benzyloxycarbonylvalyl-alanyl-aspartyl fluoromethyl ketone promotes the reaction [nickel chloride results in increased expression of CXCL8 mRNA] (PMID 38104653)
- benzyloxycarbonylvalyl-alanyl-aspartyl fluoromethyl ketone promotes the reaction [nickel chloride results in increased expression of CXCL8 protein] (PMID 38104653)
- benzyloxycarbonylvalyl-alanyl-aspartyl fluoromethyl ketone inhibits the reaction [Methylmercury Compounds results in increased cleavage of CYCS protein] (PMID 35396826)
- benzyloxycarbonylvalyl-alanyl-aspartyl fluoromethyl ketone affects the reaction [FXN protein affects the reaction [CYP2E1 protein affects the susceptibility to Ethanol]] (PMID 33017621)
- benzyloxycarbonylvalyl-alanyl-aspartyl fluoromethyl ketone inhibits the reaction [deoxynivalenol results in increased cleavage of GSDME protein] (PMID 35925383)
- benzyloxycarbonylvalyl-alanyl-aspartyl fluoromethyl ketone affects the reaction [Arsenic results in increased expression of H2AX protein] (PMID 31822296)
- benzyloxycarbonylvalyl-alanyl-aspartyl fluoromethyl ketone inhibits the reaction [deoxynivalenol results in increased secretion of IL1B protein] (PMID 35925383)
- benzyloxycarbonylvalyl-alanyl-aspartyl fluoromethyl ketone inhibits the reaction [deoxynivalenol results in increased secretion of IL6 protein] (PMID 35925383)
- benzyloxycarbonylvalyl-alanyl-aspartyl fluoromethyl ketone promotes the reaction [Hydrogen Peroxide results in increased phosphorylation of JUN protein] (PMID 38104653)
- benzyloxycarbonylvalyl-alanyl-aspartyl fluoromethyl ketone inhibits the reaction [nickel chloride results in increased phosphorylation of MAPK8 protein] (PMID 38104653)
- benzyloxycarbonylvalyl-alanyl-aspartyl fluoromethyl ketone promotes the reaction [Hydrogen Peroxide results in increased phosphorylation of MAPK8 protein] (PMID 38104653)
- [TNF protein co-treated with SM 164 co-treated with benzyloxycarbonylvalyl-alanyl-aspartyl fluoromethyl ketone] results in increased phosphorylation of MLKL protein (PMID 34523043)
- benzyloxycarbonylvalyl-alanyl-aspartyl fluoromethyl ketone inhibits the reaction [Cycloheximide results in decreased expression of MTERF3 protein] (PMID 35904214)
- benzyloxycarbonylvalyl-alanyl-aspartyl fluoromethyl ketone inhibits the reaction [Potassium Dichromate results in decreased expression of OCLN protein] (PMID 37146930)
- benzyloxycarbonylvalyl-alanyl-aspartyl fluoromethyl ketone inhibits the reaction [3,5-bis(2-fluorobenzylidene)piperidin-4-one results in increased cleavage of PARP1 protein] (PMID 17684018)
- benzyloxycarbonylvalyl-alanyl-aspartyl fluoromethyl ketone inhibits the reaction [Artesunate results in increased cleavage of PARP1 protein] (PMID 33002460)
- benzyloxycarbonylvalyl-alanyl-aspartyl fluoromethyl ketone inhibits the reaction [Camptothecin results in increased cleavage of PARP1 protein] (PMID 25412314)
- benzyloxycarbonylvalyl-alanyl-aspartyl fluoromethyl ketone inhibits the reaction [Crizotinib results in increased cleavage of PARP1 protein] (PMID 31706006)
- benzyloxycarbonylvalyl-alanyl-aspartyl fluoromethyl ketone inhibits the reaction [deoxynivalenol results in decreased expression of and results in increased cleavage of PARP1 protein] (PMID 35925383)
- benzyloxycarbonylvalyl-alanyl-aspartyl fluoromethyl ketone inhibits the reaction [deoxynivalenol results in increased cleavage of PARP1 protein] (PMID 35925383)
- benzyloxycarbonylvalyl-alanyl-aspartyl fluoromethyl ketone inhibits the reaction [fucoxanthin results in increased cleavage of PARP1 protein] (PMID 38444163)
- benzyloxycarbonylvalyl-alanyl-aspartyl fluoromethyl ketone inhibits the reaction [Hydrogen Peroxide results in increased cleavage of PARP1 protein] (PMID 38104653)
- benzyloxycarbonylvalyl-alanyl-aspartyl fluoromethyl ketone inhibits the reaction [lactucin results in increased cleavage of PARP1 protein] (PMID 34302634)
- benzyloxycarbonylvalyl-alanyl-aspartyl fluoromethyl ketone inhibits the reaction [luteolin-7-glucoside results in increased cleavage of PARP1 protein] (PMID 34165247)
- benzyloxycarbonylvalyl-alanyl-aspartyl fluoromethyl ketone inhibits the reaction [morusin results in increased cleavage of PARP1 protein] (PMID 33035517)
- benzyloxycarbonylvalyl-alanyl-aspartyl fluoromethyl ketone inhibits the reaction [nickel chloride results in increased cleavage of PARP1 protein] (PMID 38104653)
- benzyloxycarbonylvalyl-alanyl-aspartyl fluoromethyl ketone inhibits the reaction [perifosine results in increased cleavage of PARP1 protein] (PMID 32587277)
- benzyloxycarbonylvalyl-alanyl-aspartyl fluoromethyl ketone inhibits the reaction [PI-3065 results in increased cleavage of PARP1 protein] (PMID 36623716)
- benzyloxycarbonylvalyl-alanyl-aspartyl fluoromethyl ketone inhibits the reaction [picrasidine I results in increased expression of PARP1 protein modified form] (PMID 34894061)
- benzyloxycarbonylvalyl-alanyl-aspartyl fluoromethyl ketone inhibits the reaction [Plant Extracts results in increased cleavage of PARP1 protein] (PMID 31157515)
- benzyloxycarbonylvalyl-alanyl-aspartyl fluoromethyl ketone inhibits the reaction [regorafenib results in increased cleavage of PARP1 protein] (PMID 39348200)
- benzyloxycarbonylvalyl-alanyl-aspartyl fluoromethyl ketone inhibits the reaction [semilicoisoflavone B results in increased cleavage of PARP1 protein] (PMID 36901935)
- benzyloxycarbonylvalyl-alanyl-aspartyl fluoromethyl ketone inhibits the reaction [stephanthraniline A results in increased cleavage of PARP1 protein] (PMID 31378763)
- benzyloxycarbonylvalyl-alanyl-aspartyl fluoromethyl ketone inhibits the reaction [[TNF protein co-treated with SM 164] results in increased cleavage of PARP1 protein] (PMID 34523043)
- benzyloxycarbonylvalyl-alanyl-aspartyl fluoromethyl ketone inhibits the reaction [tubocapsenolide A results in increased cleavage of PARP1 protein] (PMID 18442981)
- benzyloxycarbonylvalyl-alanyl-aspartyl fluoromethyl ketone inhibits the reaction [(1R,3S,3aR,8bS)-3a-(4-Bromophenyl)-6,8-dimethoxy-3-phenyl-2,3,3a,8b-tetrahydro-1H-cyclopenta(b)benzofuran-1,8b-diol results in decreased expression of POU5F1 protein] (PMID 24607276)
- [ZFP91 protein co-treated with benzyloxycarbonylvalyl-alanyl-aspartyl fluoromethyl ketone co-treated with SM 164 co-treated with TNF protein] results in increased phosphorylation of RIPK1 protein (PMID 34942311)
- [ZFP91 protein co-treated with benzyloxycarbonylvalyl-alanyl-aspartyl fluoromethyl ketone co-treated with TNF protein] promotes the reaction [RIPK1 protein binds to RIPK3 protein] (PMID 34942311)
- [TNF protein co-treated with SM 164 co-treated with benzyloxycarbonylvalyl-alanyl-aspartyl fluoromethyl ketone] results in increased expression of RIPK3 protein modified form (PMID 34523043)
- [ZFP91 protein co-treated with benzyloxycarbonylvalyl-alanyl-aspartyl fluoromethyl ketone co-treated with SM 164 co-treated with TNF protein] results in increased phosphorylation of RIPK3 protein (PMID 34942311)
- benzyloxycarbonylvalyl-alanyl-aspartyl fluoromethyl ketone inhibits the reaction [Potassium Dichromate results in decreased expression of TJP1 protein] (PMID 37146930)
- benzyloxycarbonylvalyl-alanyl-aspartyl fluoromethyl ketone promotes the reaction [nickel chloride results in increased expression of TNF mRNA] (PMID 38104653)

Effects on cell and tissue processes:
- benzyloxycarbonylvalyl-alanyl-aspartyl fluoromethyl ketone inhibits the reaction [Antimycin A results in increased activation of cysteine-type endopeptidase activity], in Tongue, Cell Line, Tumor (PMID 32662599)
- benzyloxycarbonylvalyl-alanyl-aspartyl fluoromethyl ketone inhibits the reaction [dianhydro-3,4-diacetylgalactitol results in increased activation of cysteine-type endopeptidase activity involved in apoptotic process], in HL-60 Cells (PMID 11978198, 12567892)
- benzyloxycarbonylvalyl-alanyl-aspartyl fluoromethyl ketone inhibits the reaction [Raloxifene Hydrochloride results in increased apoptotic DNA fragmentation], in Urinary Bladder, Cell Line, Tumor (PMID 22965848)
- benzyloxycarbonylvalyl-alanyl-aspartyl fluoromethyl ketone inhibits the reaction [25-hydroxycholesterol results in increased apoptotic process], in Trophoblasts, Cell Line, Transformed (PMID 39197811)
- benzyloxycarbonylvalyl-alanyl-aspartyl fluoromethyl ketone inhibits the reaction [3,5-bis(2-fluorobenzylidene)piperidin-4-one results in increased apoptotic process], in Ovary, Cell Line, Tumor (PMID 17684018)
- benzyloxycarbonylvalyl-alanyl-aspartyl fluoromethyl ketone inhibits the reaction [Arsenic results in increased apoptotic process], in Stomach, Cell Line, Tumor (PMID 31822296)
- benzyloxycarbonylvalyl-alanyl-aspartyl fluoromethyl ketone inhibits the reaction [Artesunate results in increased apoptotic process], in Urinary Bladder, Cell Line, Tumor (PMID 33002460)
- benzyloxycarbonylvalyl-alanyl-aspartyl fluoromethyl ketone inhibits the reaction [bufotalin results in increased apoptotic process], in Bone and Bones, Cell Line, Tumor (PMID 25068992)
- benzyloxycarbonylvalyl-alanyl-aspartyl fluoromethyl ketone inhibits the reaction [butein results in increased apoptotic process], in Bone and Bones, Cell Line, Tumor (PMID 35130734)
- benzyloxycarbonylvalyl-alanyl-aspartyl fluoromethyl ketone inhibits the reaction [Cadmium results in increased apoptotic process], in Embryonic Stem Cells, Myocytes, Cardiac, Cells, Cultured (PMID 29993192)
- benzyloxycarbonylvalyl-alanyl-aspartyl fluoromethyl ketone inhibits the reaction [ceritinib analog results in increased apoptotic process], in T-Lymphocytes, Cell Line, Tumor (PMID 35803438)
- benzyloxycarbonylvalyl-alanyl-aspartyl fluoromethyl ketone inhibits the reaction [Chloroquine results in increased apoptotic process], in Brain, Cell Line, Tumor (PMID 23151917)
- benzyloxycarbonylvalyl-alanyl-aspartyl fluoromethyl ketone inhibits the reaction [Crizotinib results in increased apoptotic process], in Keratinocytes, Cell Line, Transformed (PMID 31706006)
- benzyloxycarbonylvalyl-alanyl-aspartyl fluoromethyl ketone inhibits the reaction [dactolisib promotes the reaction [Chloroquine results in increased apoptotic process]], in Brain, Cell Line, Tumor (PMID 23151917)
- benzyloxycarbonylvalyl-alanyl-aspartyl fluoromethyl ketone inhibits the reaction [deoxynivalenol results in increased apoptotic process], in Hepatocytes, Cell Line (PMID 35925383)
- benzyloxycarbonylvalyl-alanyl-aspartyl fluoromethyl ketone inhibits the reaction [Hydroxychloroquine results in increased apoptotic process], in HeLa Cells (PMID 12813466)
- benzyloxycarbonylvalyl-alanyl-aspartyl fluoromethyl ketone inhibits the reaction [lactucin results in increased apoptotic process], in Kidney, Cell Line, Tumor (PMID 34302634)
- benzyloxycarbonylvalyl-alanyl-aspartyl fluoromethyl ketone inhibits the reaction [ligustilide results in increased apoptotic process], in Prostate, Cell Line, Tumor (PMID 31765699)
- benzyloxycarbonylvalyl-alanyl-aspartyl fluoromethyl ketone inhibits the reaction [PARP-1 inhibitor DHC-1 results in increased apoptotic process], in Pancreas, Cell Line, Tumor (PMID 33271260)
- benzyloxycarbonylvalyl-alanyl-aspartyl fluoromethyl ketone inhibits the reaction [Quinacrine results in increased apoptotic process], in Brain, Endothelial Cells, Tumor Cells, Cultured (PMID 35724837)
- benzyloxycarbonylvalyl-alanyl-aspartyl fluoromethyl ketone inhibits the reaction [RSL3 compound results in increased apoptotic process], in Kidney Tubules, Proximal, Cell Line, Transformed (PMID 30804470)
- benzyloxycarbonylvalyl-alanyl-aspartyl fluoromethyl ketone inhibits the reaction [shuang-huang-lian results in increased apoptotic process], in Jurkat Cells (PMID 36656546)
- benzyloxycarbonylvalyl-alanyl-aspartyl fluoromethyl ketone inhibits the reaction [shuang-huang-lian results in increased apoptotic process], in T-Lymphocytes, Cell Line, Tumor (PMID 36656546)
- benzyloxycarbonylvalyl-alanyl-aspartyl fluoromethyl ketone inhibits the reaction [stephanthraniline A results in increased apoptotic process], in HCT116 Cells (PMID 31378763)
- benzyloxycarbonylvalyl-alanyl-aspartyl fluoromethyl ketone inhibits the reaction [ZCL-082 results in increased apoptotic process], in Lymphocytes, Cell Line, Tumor (PMID 34861246)
- benzyloxycarbonylvalyl-alanyl-aspartyl fluoromethyl ketone results in decreased apoptotic process, in Hepatocytes, Cell Line (PMID 35925383)
- benzyloxycarbonylvalyl-alanyl-aspartyl fluoromethyl ketone inhibits the reaction [[25-hydroxycholesterol results in increased autophagosome-lysosome fusion] which results in increased autolysosome], in Trophoblasts, Cell Line, Transformed (PMID 39197811)
- benzyloxycarbonylvalyl-alanyl-aspartyl fluoromethyl ketone affects the reaction [[CYP2E1 protein affects the susceptibility to Ethanol] which affects cell death], in Hep G2 Cells (PMID 33017621)
- benzyloxycarbonylvalyl-alanyl-aspartyl fluoromethyl ketone affects the reaction [FXN protein affects the reaction [[CYP2E1 protein affects the susceptibility to Ethanol] which affects cell death]], in Hep G2 Cells (PMID 33017621)
- benzyloxycarbonylvalyl-alanyl-aspartyl fluoromethyl ketone inhibits the reaction [(1R,3S,3aR,8bS)-3a-(4-Bromophenyl)-6,8-dimethoxy-3-phenyl-2,3,3a,8b-tetrahydro-1H-cyclopenta(b)benzofuran-1,8b-diol results in decreased cell population proliferation], in Testis, Cell Line, Tumor (PMID 24607276)
- benzyloxycarbonylvalyl-alanyl-aspartyl fluoromethyl ketone inhibits the reaction [fucoxanthin results in decreased cell population proliferation], in Melanocytes, Cell Line, Tumor (PMID 38444163)
- benzyloxycarbonylvalyl-alanyl-aspartyl fluoromethyl ketone inhibits the reaction [Ivermectin results in decreased cell population proliferation], in Bone and Bones, Cell Line, Tumor (PMID 36503300)
- benzyloxycarbonylvalyl-alanyl-aspartyl fluoromethyl ketone inhibits the reaction [[25-hydroxycholesterol affects cellular iron ion homeostasis] which results in increased abundance of Iron], in Trophoblasts, Cell Line, Transformed, Intracellular Space (PMID 39197811)
- [benzyloxycarbonylvalyl-alanyl-aspartyl fluoromethyl ketone co-treated with 7,8-Dihydro-7,8-dihydroxybenzo(a)pyrene 9,10-oxide] results in decreased cellular metabolic process, in Neurons, Cell Line, Tumor (PMID 36450496)
- [benzyloxycarbonylvalyl-alanyl-aspartyl fluoromethyl ketone co-treated with TNF protein] results in decreased cellular metabolic process, in Kidney Tubules, Proximal, Epithelial Cells, Cell Line, Transformed (PMID 34785303)
- benzyloxycarbonylvalyl-alanyl-aspartyl fluoromethyl ketone inhibits the reaction [(1R,3S,3aR,8bS)-3a-(4-Bromophenyl)-6,8-dimethoxy-3-phenyl-2,3,3a,8b-tetrahydro-1H-cyclopenta(b)benzofuran-1,8b-diol results in decreased cellular metabolic process], in Testis, Cell Line, Tumor (PMID 24607276)
